Organism: Homo sapiens
Source: DIANA-TarBase

Experimentally supported targets (32):
PAWR, STYX, KLHL15, PHF10, SUPT4H1, RAC1, EIF4A2, GOLM2, JPT2, ATP2B1, ADRB2, IGF1, CDK5R1, TAOK3, EIF5, TMED7, TAX1BP1, PHC3, PRDM1, SOCS3, CCDC117, C21orf91, PPIL4, CASP7, MAP1B,
CCND2, FASTKD1, LAMTOR1, ZNF180, HUWE1, CLCF1, NR3C1

microRNA: hsa-miR-5585-3p
